L-isoleucine biosynthesis in Chlorobium limicola (strain DSM 245 / NBRC 103803 / 6330)

Class: Amino-acid biosynthesis

Sub-pathway: L-isoleucine from 2-oxobutanoate
Step 2 of 4: Ketol-acid reductoisomerase (NADP(+)), gene ilvC (Clim_0739), UniProt B3EHP0, EC 1.1.1.86
  (2R)-2,3-dihydroxy-3-methylbutanoate + NADP(+) = (2S)-2-acetolactate + NADPH + H(+) [RHEA:22068]
  (2R,3R)-2,3-dihydroxy-3-methylpentanoate + NADP(+) = (S)-2-ethyl-2-hydroxy-3-oxobutanoate + NADPH + H(+) [RHEA:13493]
  Cofactors: Mg(2+)
  Function: Involved in the biosynthesis of branched-chain amino acids (BCAA). Catalyzes an alkyl-migration followed by a ketol-acid reduction of (S)-2-acetolactate (S2AL) to yield (R)-2,3-dihydroxy-isovalerate. In the isomerase reaction, S2AL is rearranged via a Mg-dependent methyl migration to produce 3-hydroxy-3-methyl-2-ketobutyrate (HMKB). In the reductase reaction, this 2-ketoacid undergoes a metal-dependent reduction by NADPH to yield (R)-2,3-dihydroxy-isovalerate.
  Evidence for the pathway: by sequence model
Step 3 of 4: Dihydroxy-acid dehydratase, gene ilvD (Clim_0742), UniProt B3EHP3, EC 4.2.1.9
  (2R)-2,3-dihydroxy-3-methylbutanoate => 3-methyl-2-oxobutanoate + H2O [RHEA:24809]
  (2R,3R)-2,3-dihydroxy-3-methylpentanoate => (S)-3-methyl-2-oxopentanoate + H2O [RHEA:27694]
  Cofactors: [2Fe-2S] cluster, Mg(2+)
  Evidence for the pathway: by sequence model
